Organism: Methylacidiphilum infernorum (isolate V4) (Methylokorus infernorum (strain V4))

Sub-pathway: AMP from adenine
Step 1 of 1: Adenine phosphoribosyltransferase, gene apt (Minf_0226), UniProt B3DXQ2, EC 2.4.2.7
  AMP + diphosphate = 5-phospho-alpha-D-ribose 1-diphosphate + adenine [RHEA:16609]
  Location: Cytoplasm
  Function: Catalyzes a salvage reaction resulting in the formation of AMP, that is energically less costly than de novo synthesis.
  Evidence for the pathway: by sequence model

Pathway: AMP biosynthesis via salvage pathway (purine metabolism) in Methylacidiphilum infernorum (isolate V4) (Methylokorus infernorum (strain V4)).
